Automatic matches of the figure's words to Homo sapiens gene names (unchecked): TNF, CD79A, SYK, LYN, TRAF3, PLCG2, BTK, MIR17HG, PTEN, PDCD4, BCL10, PRKCB, CARD11, TRAF6, MTOR, RPS6, TNFAIP3, FAF1, NFKBIA, MYC, CFLAR, EIF4E, BCL2, XIAP, FADD, BIRC5, CASP10, BCL2L1, CASP8, BAX, BID, AR, HSP90AA1, FKBP5, NR3C1, MAPK1, IL6

Caption: Global subnetwork analyses. Biological process gene ontology (GO) enrichment analysis of the differentially expressed proteins demonstrated enrichment of biological functions in PLum-AI cells that are central to PI3 kinase (A) and androgen receptor (B) pathways (, respectively). Relationships among the differentially expressed proteins in PLum-AI cells vs. PLum-AD cells were determined using Elsevier’s Pathway Studio version 10.0 (Ariadne Genomics, Elsevier) and the Ariadne ResNet database [,].
Paper: Protein Expression Analysis of an In Vitro Murine Model of Prostate Cancer Progression: Towards Identification of High-Potential Therapeutic Targets. Hisham F. Bahmad, et al. J Pers Med. 2020 Sep;10(3):83. PMC7565308, F6
Pathway figure: Global subnetwork analyses
